Curated chemical-gene interactions, Comparative Toxicogenomics Database
Organism: Mus musculus

Effects on cell and tissue processes:
- the compound results in increased conditioned place preference (PMID 39779230)
- the compound results in increased dopamine secretion, neurotransmission, in Nucleus Accumbens, Extracellular Fluid (PMID 39779230)

Compound: isotonitazene (MeSH C000710769)
